Organism: Homo sapiens

Ligands in cell-cell communication lists:
1. IL4 (Interleukin-4): listed by CellChatDB (via LIANA), CellPhoneDB (via LIANA), CellPhoneDB v5, Cellinker (via LIANA), ICELLNET (via LIANA), ICELLNET v2, LIANA consensus, OmniPath ligrecextra; Signaling by Interleukin; ligand-receptor; Cytokine: type 1; PMID 7795521, 15546386, 7918378, 8266078

Receptor: IL2RG+IL4R